Sodium Fluoride
Cavia porcellus, Comparative Toxicogenomics Database, MeSH D012969

Sodium Fluoride results in decreased expression of mRNA:
- DSPP (PMID 28266088)

Sodium Fluoride results in decreased expression of protein:
- DSPP (PMID 28266088)

Interactions in context:
- [Sodium Fluoride co-treated with Aluminum Chloride] results in decreased expression of DSPP mRNA (PMID 28266088)
- [Sodium Fluoride co-treated with Aluminum Chloride] results in decreased expression of DSPP protein (PMID 28266088)
